Organism: Escherichia coli (strain 55989 / EAEC)

Sub-pathway: spermidine from putrescine
Step 1 of 1: Polyamine aminopropyltransferase, gene speE (EC55989_0114), UniProt B7LFY8, EC 2.5.1.16
  S-adenosyl 3-(methylsulfanyl)propylamine + putrescine = S-methyl-5'-thioadenosine + spermidine + H(+) [RHEA:12721]
  Location: Cytoplasm
  Evidence for the pathway: by sequence model

Pathway: spermidine biosynthesis (amine and polyamine biosynthesis) in Escherichia coli (strain 55989 / EAEC).
